MNXR121505: aliphatic glucosinolate S-oxygenase

Reaction: an omega-(methylsulfinyl)alkyl-glucosinolate (MNXM163745) + NADP(+) (MNXM5) + H2O (WATER) = O2 (MNXM735438) + NADPH (MNXM738702) + an omega-(methylsulfanyl)-alkyl-glucosinolate (MNXM743970)
Not balanced or not checked.
Compounds:
- an omega-(methylsulfinyl)alkyl-glucosinolate (MNXM163745; metacycM:omega-methylsulfinylalkylglucosinolate), C10H18NO10S3*, charge -1, SMILES CS(=O)[*]CC/C(=N/OS(=O)(=O)[O-])S[C@@H]1O[C@H](CO)[C@@H](O)[C@H](O)[C@H]1O
- NADP(+) (MNXM5; chebi:58349), C21H25N7O17P3, charge -3, SMILES NC(=O)C1=CC=C[N+]([C@@H]2O[C@H](COP(=O)([O-])OP(=O)([O-])OC[C@H]3O[C@@H](N4C=NC5=C4N=CN=C5N)[C@H](OP(=O)([O-])[O-])[C@@H]3O)[C@@H](O)[C@H]2O)=C1
- H2O (WATER; mnx:WATER), H2O, charge 0, SMILES [H]O[H]
- O2 (MNXM735438; chebi:15379), O2, charge 0, SMILES O=O
- NADPH (MNXM738702; chebi:57783), C21H26N7O17P3, charge -4, SMILES NC(=O)C1=CN([C@@H]2O[C@H](COP(=O)([O-])OP(=O)([O-])OC[C@H]3O[C@@H](N4C=NC5=C4N=CN=C5N)[C@H](OP(=O)([O-])[O-])[C@@H]3O)[C@@H](O)[C@H]2O)C=CC1
- an omega-(methylsulfanyl)-alkyl-glucosinolate (MNXM743970; metacycM:Omega-methylthio-alkyl-glucosinolates), C10H18NO9S3*, charge -1, SMILES CS[*]CC/C(=N/OS(=O)(=O)[O-])S[C@@H]1O[C@H](CO)[C@@H](O)[C@H](O)[C@H]1O
EC numbers: 1.14.13.237 (aliphatic glucosinolate S-oxygenase)

The same reaction in each source database:
- MetaCyc RXN-18213: an omega-(methylsulfanyl)-alkyl-glucosinolate + dioxygen + NADPH + H+ => an omega-(methylsulfinyl)alkyl-glucosinolate + H2O + NADP+
- ModelSEED rxn46515: NADPH + O2 + H+ + Omega-methylthio-alkyl-glucosinolates = H2O + NADP + omega-methylsulfinylalkylglucosinolate
